A tailoring enzyme of natural product biosynthesis.

Cofactors: Cobalamin, SAM, Fe
catalyzing biaryl-bond formation

Reaction 1: biaryl bond formation. Introduction of biaryl-bond between two ortho-tyrosine residues
  CC[C@H](C)[C@H](NC(=O)[C@@H](NC(=O)[C@H](CCC(=O)O)NC(=O)[C@H](CC(C)C)NC(=O)[C@H](CC(N)=O)NC(=O)[C@H](CCC(=O)O)NC(=O)[C@@H](NC(=O)[C@H](CC(C)C)NC(=O)[C@H](CCCCN)NC(=O)[C@H](CCC(=O)O)NC(=O)[C@H](C)NC(=O)[C@H](CCC(N)=O)NC(=O)[C@@H](NC(=O)[C@H](CC(N)=O)NC(=O)[C@H](CCC(=O)O)NC(=O)[C@@H](NC(=O)[C@H](CCC(N)=O)NC(=O)[C@H](CCCCN)NC(=O)[C@@H](NC(=O)[C@@H](N)CCSC)[C@@H](C)O)C(C)C)[C@@H](C)O)C(C)C)C(C)C)C(=O)N[C@@H](CCC(=O)O)C(=O)N[C@@H](C)C(=O)N[C@@H](CCCCN)C(=O)N[C@@H](CCC(=O)O)C(=O)N[C@@H](CC(C)C)C(=O)N[C@@H](CCC(=O)O)C(=O)N[C@H](C(=O)NCC(=O)N[C@@H](CO)C(=O)N[C@@H](C)C(=O)N[C@@H](Cc1ccccc1)C(=O)N[C@@H](Cc1c[nH]cn1)C(=O)N[C@@H](C)C(=O)N[C@@H](Cc1ccccc1O)C(=O)N[C@@H](CCCN)C(=O)N[C@@H](Cc1ccccc1O)C(=O)N[C@@H](CC(N)=O)C(=O)N[C@@H](C)C(=O)N[C@H](C(=O)N[C@H](C(=O)N[C@@H](CC(=O)O)C(=O)N[C@@H](C)C(=O)N[C@@H](CCC(=O)O)C(=O)N[C@@H](CCCCN)C(=O)O)[C@@H](C)O)C(C)C)C(C)C => CC[C@H](C)[C@H](NC(=O)[C@@H](NC(=O)[C@H](CCC(=O)O)NC(=O)[C@H](CC(C)C)NC(=O)[C@H](CC(N)=O)NC(=O)[C@H](CCC(=O)O)NC(=O)[C@@H](NC(=O)[C@H](CC(C)C)NC(=O)[C@H](CCCCN)NC(=O)[C@H](CCC(=O)O)NC(=O)[C@H](C)NC(=O)[C@H](CCC(N)=O)NC(=O)[C@@H](NC(=O)[C@H](CC(N)=O)NC(=O)[C@H](CCC(=O)O)NC(=O)[C@@H](NC(=O)[C@H](CCC(N)=O)NC(=O)[C@H](CCCCN)NC(=O)[C@@H](NC(=O)[C@@H](N)CCSC)[C@@H](C)O)C(C)C)[C@@H](C)O)C(C)C)C(C)C)C(=O)N[C@@H](CCC(=O)O)C(=O)N[C@@H](C)C(=O)N[C@@H](CCCCN)C(=O)N[C@@H](CCC(=O)O)C(=O)N[C@@H](CC(C)C)C(=O)N[C@@H](CCC(=O)O)C(=O)N[C@H](C(=O)NCC(=O)N[C@@H](CO)C(=O)N[C@@H](C)C(=O)N[C@@H](Cc1ccccc1)C(=O)N[C@@H](Cc1c[nH]cn1)C(=O)N[C@@H](C)C(=O)N[C@H]1Cc2cc(ccc2O)-c2ccc(O)c(c2)C[C@@H](C(=O)N[C@@H](CC(N)=O)C(=O)N[C@@H](C)C(=O)N[C@H](C(=O)N[C@H](C(=O)N[C@@H](CC(=O)O)C(=O)N[C@@H](C)C(=O)N[C@@H](CCC(=O)O)C(=O)N[C@@H](CCCCN)C(=O)O)[C@@H](C)O)C(C)C)NC(=O)[C@H](CCCN)NC1=O)C(C)C (Biaryl-bond formation in the biphenomycin precursor peptide.) [intermediate]
  reaction SMARTS: [#8:1]=[#6:2](/[#6@@:62](-[#7:71]-[#6:72](=[#8:348])/[#6@@:73](-[#7:78]-[#6:79](=[#8:347])/[#6@@:80](-[#7:89]-[#6:90](=[#8:346])-[#6@@:91](-[#7:93]-[#6:94](=[#8:345])/[#6@@:95](-[#7:102]-[#6:103](=[#8:344])/[#6@@:104](-[#7:112]-[#6:113](=[#8:343])-[#6@@:114](-[#7:116]-[#6:117](=[#8:342])\[#6@@:118](-[#7:121]-[#6:122](=[#8:341])-[#6:123]-[#7:124]-[#6:125](=[#8:340])\[#6@@:126](-[#7:130]-[#6:131](=[#8:339])/[#6@@:132](-[#7:138]-[#6:139](=[#8:338])\[#6@@:140](-[#7:145]-[#6:146](=[#8:337])/[#6@@:147](-[#7:153]-[#6:154](=[#8:336])\[#6@@:155](-[#7:161]-[#6:162](=[#8:335])-[#6@@:163](-[#7:165]-[#6:166](=[#8:334])\[#6@@:167](-[#7:173]-[#6:174](=[#8:333])/[#6@@:175](-[#7:180]-[#6:181](=[#8:332])\[#6@@:182](-[#7:186]-[#6:187](=[#8:331])/[#6@@:188](-[#7:194]-[#6:195](=[#8:330])\[#6@@:196](-[#7:201]-[#6:202](=[#8:329])/[#6@@:203](-[#7:208]-[#6:209](=[#8:328])\[#6@@:210](-[#7:216]-[#6:217](=[#8:327])/[#6@@:218](-[#7:222]-[#6:223](=[#8:326])\[#6@@:224](-[#7:229]-[#6:230](=[#8:325])/[#6@@:231](-[#7:237]-[#6:238](=[#8:324])\[#6@@:239](-[#7:245]-[#6:246](=[#8:323])-[#6@@:247](-[#7:249]-[#6:250](=[#8:322])\[#6@@:251](-[#7:257]-[#6:258](=[#8:321])/[#6@@:259](-[#7:263]-[#6:264](=[#8:320])\[#6@@:265](-[#7:270]-[#6:271](=[#8:319])/[#6@@:272](-[#7:278]-[#6:279](=[#8:318])\[#6@@:280](-[#7:284]-[#6:285](=[#8:317])/[#6@@:286](-[#7:292]-[#6:293](=[#8:316])\[#6@@:294](-[#7:300]-[#6:301](=[#8:315])/[#6@@:302](-[#7:306]-[#6:307](=[#8:314])-[#6@@:308](/[#7:313])-[#6:309]-[#6:310]-[#16:311]-[#6:312])-[#6@@:303](/[#6:305])-[#8:304])-[#6:295]-[#6:296]-[#6:297]-[#6:298]-[#7:299])-[#6:287]-[#6:288]-[#6:289](=[#8:291])-[#7:290])-[#6:281](-[#6:283])-[#6:282])-[#6:273]-[#6:274]-[#6:275](=[#8:277])-[#8:276])-[#6:266]-[#6:267](=[#8:269])-[#7:268])-[#6@@:260](/[#6:262])-[#8:261])-[#6:252]-[#6:253]-[#6:254](=[#8:256])-[#7:255])/[#6:248])-[#6:240]-[#6:241]-[#6:242](=[#8:244])-[#8:243])-[#6:232]-[#6:233]-[#6:234]-[#6:235]-[#7:236])-[#6:225]-[#6:226](-[#6:228])-[#6:227])-[#6:219](-[#6:221])-[#6:220])-[#6:211]-[#6:212]-[#6:213](=[#8:215])-[#8:214])-[#6:204]-[#6:205](=[#8:207])-[#7:206])-[#6:197]-[#6:198](-[#6:200])-[#6:199])-[#6:189]-[#6:190]-[#6:191](=[#8:193])-[#8:192])-[#6:183](-[#6:185])-[#6:184])-[#6@:176](-[#6:178]-[#6:179])\[#6:177])-[#6:168]-[#6:169]-[#6:170](=[#8:172])-[#8:171])/[#6:164])-[#6:156]-[#6:157]-[#6:158]-[#6:159]-[#7:160])-[#6:148]-[#6:149]-[#6:150](=[#8:152])-[#8:151])-[#6:141]-[#6:142](-[#6:144])-[#6:143])-[#6:133]-[#6:134]-[#6:135](=[#8:137])-[#8:136])-[#6:127](-[#6:129])-[#6:128])-[#6:119]-[#8:120])/[#6:115])-[#6:105]-[#6:106]1:[#6:111]:[#6:110]:[#6:109]:[#6:108]:[#6:107]:1)-[#6:96]-[#6:97]1:[#7:101]:[#6:100]:[#7:99]:[#6:98]:1)\[#6:92])-[#6:81]-[#6:82]1:[#6:87](-[#8:88]):[#6:86]:[#6:85]:[#6:84]:[#6:83]:1)-[#6:74]-[#6:75]-[#6:76]-[#7:77])-[#6:63]-[#6:64]1:[#6:70]:[#6:69]:[#6:68]:[#6:67]:[#6:65]:1-[#8:66])-[#7:3]\[#6@:4](-[#6:9](=[#8:61])-[#7:10]-[#6@:11](-[#6:13](=[#8:60])-[#7:14]\[#6@:15](-[#6:19](=[#8:59])-[#7:20]/[#6@:21](-[#6:25](=[#8:58])-[#7:26]\[#6@:27](-[#6:32](=[#8:57])-[#7:33]-[#6@:34](-[#6:36](=[#8:56])-[#7:37]\[#6@:38](-[#6:44](=[#8:55])-[#7:45]/[#6@:46](-[#6:52](=[#8:54])-[#8:53])-[#6:47]-[#6:48]-[#6:49]-[#6:50]-[#7:51])-[#6:39]-[#6:40]-[#6:41](=[#8:43])-[#8:42])/[#6:35])-[#6:28]-[#6:29](=[#8:31])-[#8:30])-[#6@@:22](\[#6:24])-[#8:23])-[#6:16](-[#6:18])-[#6:17])/[#6:12])-[#6:5]-[#6:6](=[#8:8])-[#7:7]>>[#8:1]=[#6:2](/[#6@:62]1-[#7:71]-[#6:72](=[#8:348])/[#6@@:73](-[#7:78]-[#6:79](=[#8:347])/[#6@@:80](-[#7:89]-[#6:90](=[#8:346])-[#6@@:91](-[#7:93]-[#6:94](=[#8:345])/[#6@@:95](-[#7:102]-[#6:103](=[#8:344])/[#6@@:104](-[#7:112]-[#6:113](=[#8:343])-[#6@@:114](-[#7:116]-[#6:117](=[#8:342])\[#6@@:118](-[#7:121]-[#6:122](=[#8:341])-[#6:123]-[#7:124]-[#6:125](=[#8:340])\[#6@@:126](-[#7:130]-[#6:131](=[#8:339])/[#6@@:132](-[#7:138]-[#6:139](=[#8:338])\[#6@@:140](-[#7:145]-[#6:146](=[#8:337])/[#6@@:147](-[#7:153]-[#6:154](=[#8:336])\[#6@@:155](-[#7:161]-[#6:162](=[#8:335])-[#6@@:163](-[#7:165]-[#6:166](=[#8:334])\[#6@@:167](-[#7:173]-[#6:174](=[#8:333])/[#6@@:175](-[#7:180]-[#6:181](=[#8:332])\[#6@@:182](-[#7:186]-[#6:187](=[#8:331])/[#6@@:188](-[#7:194]-[#6:195](=[#8:330])\[#6@@:196](-[#7:201]-[#6:202](=[#8:329])/[#6@@:203](-[#7:208]-[#6:209](=[#8:328])\[#6@@:210](-[#7:216]-[#6:217](=[#8:327])/[#6@@:218](-[#7:222]-[#6:223](=[#8:326])\[#6@@:224](-[#7:229]-[#6:230](=[#8:325])/[#6@@:231](-[#7:237]-[#6:238](=[#8:324])\[#6@@:239](-[#7:245]-[#6:246](=[#8:323])-[#6@@:247](-[#7:249]-[#6:250](=[#8:322])\[#6@@:251](-[#7:257]-[#6:258](=[#8:321])/[#6@@:259](-[#7:263]-[#6:264](=[#8:320])\[#6@@:265](-[#7:270]-[#6:271](=[#8:319])/[#6@@:272](-[#7:278]-[#6:279](=[#8:318])\[#6@@:280](-[#7:284]-[#6:285](=[#8:317])/[#6@@:286](-[#7:292]-[#6:293](=[#8:316])\[#6@@:294](-[#7:300]-[#6:301](=[#8:315])/[#6@@:302](-[#7:306]-[#6:307](=[#8:314])-[#6@@:308](/[#7:313])-[#6:309]-[#6:310]-[#16:311]-[#6:312])-[#6@@:303](/[#6:305])-[#8:304])-[#6:295]-[#6:296]-[#6:297]-[#6:298]-[#7:299])-[#6:287]-[#6:288]-[#6:289](=[#8:291])-[#7:290])-[#6:281](-[#6:283])-[#6:282])-[#6:273]-[#6:274]-[#6:275](=[#8:277])-[#8:276])-[#6:266]-[#6:267](=[#8:269])-[#7:268])-[#6@@:260](/[#6:262])-[#8:261])-[#6:252]-[#6:253]-[#6:254](=[#8:256])-[#7:255])/[#6:248])-[#6:240]-[#6:241]-[#6:242](=[#8:244])-[#8:243])-[#6:232]-[#6:233]-[#6:234]-[#6:235]-[#7:236])-[#6:225]-[#6:226](-[#6:227])-[#6:228])-[#6:219](-[#6:220])-[#6:221])-[#6:211]-[#6:212]-[#6:213](=[#8:215])-[#8:214])-[#6:204]-[#6:205](=[#8:207])-[#7:206])-[#6:197]-[#6:198](-[#6:199])-[#6:200])-[#6:189]-[#6:190]-[#6:191](=[#8:193])-[#8:192])-[#6:183](-[#6:184])-[#6:185])-[#6@:176](-[#6:178]-[#6:179])\[#6:177])-[#6:168]-[#6:169]-[#6:170](=[#8:172])-[#8:171])/[#6:164])-[#6:156]-[#6:157]-[#6:158]-[#6:159]-[#7:160])-[#6:148]-[#6:149]-[#6:150](=[#8:152])-[#8:151])-[#6:141]-[#6:142](-[#6:143])-[#6:144])-[#6:133]-[#6:134]-[#6:135](=[#8:137])-[#8:136])-[#6:127](-[#6:128])-[#6:129])-[#6:119]-[#8:120])/[#6:115])-[#6:105]-[#6:106]2:[#6:111]:[#6:110]:[#6:109]:[#6:108]:[#6:107]:2)-[#6:96]-[#6:97]2:[#7:101]:[#6:100]:[#7:99]:[#6:98]:2)\[#6:92])-[#6:81]-[#6:82]2:[#6:87](-[#8:88]):[#6:86]:[#6:85]:[#6:84](-[#6:69]3:[#6:70]:[#6:64](:[#6:65](:[#6:67]:[#6:68]:3)-[#8:66])-[#6:63]-1):[#6:83]:2)-[#6:74]-[#6:75]-[#6:76]-[#7:77])-[#7:3]\[#6@:4](-[#6:9](=[#8:61])-[#7:10]-[#6@:11](-[#6:13](=[#8:60])-[#7:14]\[#6@:15](-[#6:19](=[#8:59])-[#7:20]/[#6@:21](-[#6:25](=[#8:58])-[#7:26]\[#6@:27](-[#6:32](=[#8:57])-[#7:33]-[#6@:34](-[#6:36](=[#8:56])-[#7:37]\[#6@:38](-[#6:44](=[#8:55])-[#7:45]/[#6@:46](-[#6:52](=[#8:54])-[#8:53])-[#6:47]-[#6:48]-[#6:49]-[#6:50]-[#7:51])-[#6:39]-[#6:40]-[#6:41](=[#8:43])-[#8:42])/[#6:35])-[#6:28]-[#6:29](=[#8:31])-[#8:30])-[#6@@:22](\[#6:24])-[#8:23])-[#6:16](-[#6:18])-[#6:17])/[#6:12])-[#6:5]-[#6:6](=[#8:8])-[#7:7]
  evidence: Heterologous expression; doi:10.26434/chemrxiv-2025-vkzfb

References: doi:10.26434/chemrxiv-2025-vkzfb

The enzyme is BipD, B12-containing rSAM (MITE MITE0000219; uniprot UPI0036D88047, genpept MFF2457816.1).